2-hydroxy-4-methylpentanoic acid
Rattus norvegicus, Comparative Toxicogenomics Database, MeSH C574291

Effects on cell and tissue processes:
- [Sodium Fluoride affects metabolic process] which results in decreased abundance of 2-hydroxy-4-methylpentanoic acid, in Serum (PMID 34089294)
